MNXR157372: Fatty Acid Beta Oxidation (C18:3->C16:3), Mitochondrial

Reaction: NADH + acetyl-CoA + FADH2 + 3 H(+) + 4,7,10-Hexadecatrienoyl Coenzyme A = (6Z,9Z,12Z)-octadecatrienoyl-CoA + FAD + CoA + NAD(+) + H2O
Mass and charge balanced.
Compounds:
- NADH (MNXM10; chebi:57945), C21H27N7O14P2, charge -2, SMILES NC(=O)C1=CN([C@@H]2O[C@H](COP(=O)([O-])OP(=O)([O-])OC[C@H]3O[C@@H](N4C=NC5=C4N=CN=C5N)[C@H](O)[C@@H]3O)[C@@H](O)[C@H]2O)C=CC1
- acetyl-CoA (MNXM1104266; chebi:57288), C23H34N7O17P3S, charge -4, SMILES CC(=O)SCCNC(=O)CCNC(=O)[C@H](O)C(C)(C)COP(=O)([O-])OP(=O)([O-])OC[C@H]1O[C@@H](N2C=NC3=C2N=CN=C3N)[C@H](O)[C@@H]1OP(=O)([O-])[O-]
- FADH2 (MNXM1105762; chebi:58307), C27H33N9O15P2, charge -2, SMILES CC1=CC2=C(C=C1C)N(C[C@H](O)[C@H](O)[C@H](O)COP(=O)([O-])OP(=O)([O-])OC[C@H]1O[C@@H](N3C=NC4=C3N=CN=C4N)[C@H](O)[C@@H]1O)C1=C(N2)C(=O)NC(=O)N1
- H(+) (MNXM1; mnx:PROTON), H, charge 1, SMILES [H+]
- 4,7,10-Hexadecatrienoyl Coenzyme A (MNXM744450; biggM:4hexdtricoa), C37H56N7O17P3S, charge -4, SMILES CCCCC/C=C\C/C=C\CC=CCCC(=O)SCCNC(=O)CCNC(=O)[C@H](O)C(C)(C)COP(=O)([O-])OP(=O)([O-])OC[C@H]1O[C@@H](N2C=NC3=C2N=CN=C3N)[C@H](O)[C@@H]1OP(=O)([O-])[O-]
- (6Z,9Z,12Z)-octadecatrienoyl-CoA (MNXM1104071; chebi:57363), C39H60N7O17P3S, charge -4, SMILES CCCCC/C=C\C/C=C\C/C=C\CCCCC(=O)SCCNC(=O)CCNC(=O)[C@H](O)C(C)(C)COP(=O)([O-])OP(=O)([O-])OC[C@H]1O[C@@H](N2C=NC3=C2N=CN=C3N)[C@H](O)[C@@H]1OP(=O)([O-])[O-]
- FAD (MNXM1364149; chebi:57692), C27H33N9O15P2, charge 0, SMILES CC1=CC2=C(C=C1C)N(C[C@H](O)[C@H](O)[C@H](O)COP(=O)(O)OP(=O)(O)OC[C@H]1O[C@@H](N3C=NC4=C3N=CN=C4N)[C@H](O)[C@@H]1O)C1=NC(=O)NC(=O)C1=N2
- CoA (MNXM727276; chebi:57287), C21H32N7O16P3S, charge -4, SMILES CC(C)(COP(=O)([O-])OP(=O)([O-])OC[C@H]1O[C@@H](N2C=NC3=C2N=CN=C3N)[C@H](O)[C@@H]1OP(=O)([O-])[O-])[C@@H](O)C(=O)NCCC(=O)NCCS
- NAD(+) (MNXM8; chebi:57540), C21H26N7O14P2, charge -1, SMILES NC(=O)C1=CC=C[N+]([C@@H]2O[C@H](COP(=O)([O-])OP(=O)([O-])OC[C@H]3O[C@@H](N4C=NC5=C4N=CN=C5N)[C@H](O)[C@@H]3O)[C@@H](O)[C@H]2O)=C1
- H2O (WATER; mnx:WATER), H2O, charge 0, SMILES [H]O[H]

The same reaction in each source database:
- BiGG FAOXC183C163Gm (Fatty Acid Beta Oxidation (C18:3->C16:3), Mitochondrial): Acetyl-CoA + Flavin adenine dinucleotide reduced + H+ + Nicotinamide adenine dinucleotide - reduced + 4,7,10-Hexadecatrienoyl Coenzyme A = Coenzyme A + Flavin adenine dinucleotide oxidized + H2O H2O + Nicotinamide adenine dinucleotide + Gamma-linolenoyl-CoA
